Reaction: myo-inositol (MNXM1105941) [side 1] + 2 Na(+) (MNXM27) [side 1] = myo-inositol (MNXM1105941) [side 2] + 2 Na(+) (MNXM27) [side 2]
Mass and charge balanced. Transport between compartments.

The same reaction in each source database:
- BiGG: Myo-Inositol [cytosol] + 2 Sodium [cytosol] = Myo-Inositol [extracellular] + 2 Sodium [extracellular]
- Rhea: myo-inositol(out) + 2 Na(+)(out) = myo-inositol(in) + 2 Na(+)(in)
- VMH: 2 Sodium [extracellular] + myo-inositol [extracellular] => 2 Sodium [cytosol] + myo-inositol [cytosol]

Names: Inositol transport via sodium symport

Source identifiers: BiGG INSTt4_2, Rhea 72987, VMH INSTt4_2
MetaNetX MNXR100847
